MNXR159292: 2-lysophosphatidylcholine O-acyl transferase (14:0/18:3(6Z,9Z,12Z))

Reaction: 1-14:0-2-lysophosphatidylcholine (MNXM1091648) + (6Z,9Z,12Z)-octadecatrienoyl-CoA (MNXM1104071) = Phosphatidylcholine(14:0/18:3(6Z,9Z,12Z)) (MNXM1093709) + CoA (MNXM727276)
Not balanced or not checked.
Compounds:
- 1-14:0-2-lysophosphatidylcholine (MNXM1091648; biggM:1agpc140)
- (6Z,9Z,12Z)-octadecatrienoyl-CoA (MNXM1104071; chebi:57363), C39H60N7O17P3S, charge -4, SMILES CCCCC/C=C\C/C=C\C/C=C\CCCCC(=O)SCCNC(=O)CCNC(=O)[C@H](O)C(C)(C)COP(=O)([O-])OP(=O)([O-])OC[C@H]1O[C@@H](N2C=NC3=C2N=CN=C3N)[C@H](O)[C@@H]1OP(=O)([O-])[O-]
- Phosphatidylcholine(14:0/18:3(6Z,9Z,12Z)) (MNXM1093709; biggM:pc140183n6)
- CoA (MNXM727276; chebi:57287), C21H32N7O16P3S, charge -4, SMILES CC(C)(COP(=O)([O-])OP(=O)([O-])OC[C@H]1O[C@@H](N2C=NC3=C2N=CN=C3N)[C@H](O)[C@@H]1OP(=O)([O-])[O-])[C@@H](O)C(=O)NCCC(=O)NCCS

The same reaction in each source database:
- BiGG LPCAT_MYRS_GLNA_sn2_c (2-lysophosphatidylcholine O-acyl transferase (14:0/18:3(6Z,9Z,12Z))): Coenzyme A + Phosphatidylcholine(14:0/18:3(6Z,9Z,12Z)) = Gamma-linolenoyl-CoA + 1-14:0-2-lysophosphatidylcholine
